MNXR181321: alcohol dehydrogenase [NAD(P)+]

Reaction: NADP(+) + (E)-pent-2-en-1-ol = pentanal + NADPH
Not balanced or not checked.
Compounds:
- NADP(+) (MNXM5; chebi:58349), C21H25N7O17P3, charge -3, SMILES NC(=O)C1=CC=C[N+]([C@@H]2O[C@H](COP(=O)([O-])OP(=O)([O-])OC[C@H]3O[C@@H](N4C=NC5=C4N=CN=C5N)[C@H](OP(=O)([O-])[O-])[C@@H]3O)[C@@H](O)[C@H]2O)=C1
- (E)-pent-2-en-1-ol (MNXM731702; chebi:89943), C5H10O, charge 0, SMILES CC/C=C/CO
- pentanal (MNXM730613; chebi:84069), C5H10O, charge 0, SMILES CCCCC=O
- NADPH (MNXM738702; chebi:57783), C21H26N7O17P3, charge -4, SMILES NC(=O)C1=CN([C@@H]2O[C@H](COP(=O)([O-])OP(=O)([O-])OC[C@H]3O[C@@H](N4C=NC5=C4N=CN=C5N)[C@H](OP(=O)([O-])[O-])[C@@H]3O)[C@@H](O)[C@H]2O)C=CC1
EC numbers: 1.1.1.71 (alcohol dehydrogenase [NAD(P)(+)])

The same reaction in each source database:
- ModelSEED rxn35986 (alcohol dehydrogenase [NAD(P)+]; ALCOHOL-DEHYDROGENASE-NADP+-RXN.c.metaexp.CPD-13229_CPD-9053_NADP_NADPH; alcohol dehydrogenase [NAD(P)]; alcohol:NAD(P)+ oxidoreductase; aldehyde reductase (NADPH/NADH); retinal reductase): NADP + H+ + (E)-2-pentenol = NADPH + pentanal
